A compound (part 1 of 2)

Properties:
  Formula: C14H20N6O5S
  Exact mass: 384.1216
  Mol weight: 384.41

Reactions:
  this compound + H2O <=> Adenosine + L-Homocysteine (R00192, EC 3.13.2.1)
  this compound + H2O <=> S-Inosyl-L-homocysteine + Ammonia (R00193, EC 3.5.4.28)
  this compound + H2O <=> S-Ribosyl-L-homocysteine + Adenine (R00194, EC 3.2.2.9)
  S-Adenosyl-L-methionine + Glycine <=> this compound + Sarcosine (R00367, EC 2.1.1.156, 2.1.1.162)
  S-Adenosyl-L-methionine + DNA <=> this compound + 5-Methylcytosine in DNA (R00380, EC 2.1.1.37)
  S-Adenosyl-L-methionine + tRNA containing uridine at position 54 <=> this compound + tRNA containing ribothymidine at position 54 (R00594, EC 2.1.1.35)
  S-Adenosyl-L-methionine + tRNA cytosine <=> this compound + tRNA containing 5-methylcytosine (R00595, EC 2.1.1.202, 2.1.1.203)
  S-Adenosyl-L-methionine + tRNA adenine <=> this compound + tRNA containing N1-methyladenine (R00596)
  S-Adenosyl-L-methionine + tRNA guanine <=> this compound + tRNA containing N1-methylguanine (R00597, EC 2.1.1.228)
  S-Adenosyl-L-methionine + tRNA guanine <=> this compound + tRNA containing N2-methylguanine (R00598)
  S-Adenosyl-L-methionine + tRNA adenine <=> this compound + tRNA containing N6-methyladenine (R00599, EC 2.1.1.55)
  S-Adenosyl-L-methionine + tRNA guanine <=> this compound + tRNA containing N7-methylguanine (R00600, EC 2.1.1.33)
  S-Adenosyl-L-methionine + tRNA containing 5-(aminomethyl)-2-thiouridine <=> this compound + tRNA containing 5-[(methylamino)methyl]-2-thiouridylate (R00601, EC 2.1.1.61)
  S-Adenosyl-L-methionine + L-Methionine <=> this compound + S-Methyl-L-methionine (R00649, EC 2.1.1.12)
  S-Adenosyl-L-methionine + L-Homocysteine <=> this compound + L-Methionine (R00650, EC 2.1.1.10)
  S-Adenosyl-L-methionine + L-Tryptophan <=> this compound + Abrine (R00683)
  S-Adenosyl-L-methionine + Catechol <=> this compound + o-Methoxyphenol (R00827, EC 2.1.1.6)
  S-Adenosyl-L-methionine + Anthranilate <=> this compound + N-Methylanthranilate (R00984, EC 2.1.1.111)
  S-Adenosyl-L-methionine + Putrescine <=> this compound + N-Methylputrescine (R01153, EC 2.1.1.53)
  L-Histidine + S-Adenosyl-L-methionine <=> N(pi)-Methyl-L-histidine + this compound (R01159, EC 2.1.1.-)
  L-Histidine + 3 S-Adenosyl-L-methionine + H+ <=> Hercynine + 3 this compound (R01169, EC 2.1.1.44)
  S-Adenosyl-L-methionine + myo-Inositol <=> this compound + D-Bornesitol (R01188, EC 2.1.1.40)
  S-Adenosyl-L-methionine + myo-Inositol <=> this compound + L-Bornesitol (R01189, EC 2.1.1.39)
  S-Adenosyl-L-methionine + myo-Inositol <=> this compound + 4-O-Methyl-myo-inositol (R01190, EC 2.1.1.129)
  Thiol + S-Adenosyl-L-methionine <=> Methyl thioether + this compound (R01235, EC 2.1.1.9)
  S-Adenosyl-L-methionine + Phenol <=> this compound + Anisole (R01239, EC 2.1.1.25)
  S-Adenosyl-L-methionine + Nicotinamide + H+ <=> this compound + 1-Methylnicotinamide (R01269, EC 2.1.1.1)
  S-Adenosyl-L-methionine + Phosphatidyl-N-dimethylethanolamine <=> this compound + Phosphatidylcholine (R01320, EC 2.1.1.16, 2.1.1.71)
  S-Adenosyl-L-methionine + Fatty acid <=> this compound + Fatty acid methyl ester (R01349, EC 2.1.1.15)
  S-Adenosyl-L-methionine + Nicotinate <=> this compound + N-Methylnicotinate (R01721, EC 2.1.1.7)
  S-Adenosyl-L-methionine + Guanidinoacetate <=> this compound + Creatine (R01883, EC 2.1.1.2)
  S-Adenosyl-L-methionine + Caffeoyl-CoA <=> this compound + Feruloyl-CoA (R01942, EC 2.1.1.104)
  S-Adenosyl-L-methionine + Indolepyruvate <=> this compound + (R)-3-(Indol-3-yl)-2-oxobutyrate (R01972, EC 2.1.1.47)
  S-Adenosyl-L-methionine + Indolepyruvate <=> this compound + 3-Methylindolepyruvate (R01973, EC 2.1.1.47)
  S-Adenosyl-L-methionine + Ethanolamine phosphate <=> this compound + N-Methylethanolamine phosphate (R02037, EC 2.1.1.103)
  S-Adenosyl-L-methionine + Phosphatidylethanolamine <=> this compound + Phosphatidyl-N-methylethanolamine (R02056, EC 2.1.1.17)
  S-Adenosyl-L-methionine + Carnosine <=> this compound + beta-Alanyl-N(pi)-methyl-L-histidine (R02144, EC 2.1.1.22)
  S-Adenosyl-L-methionine + Histamine <=> this compound + N-Methylhistamine (R02155, EC 2.1.1.8)
  S-Adenosyl-L-methionine + Quercetin <=> this compound + 3-O-Methylquercetin (R02157, EC 2.1.1.76)
  S-Adenosyl-L-methionine + Tryptamine <=> this compound + N-Methyltryptamine (R02174, EC 2.1.1.49)
  S-Adenosyl-L-methionine + 5-Hydroxyferulic acid <=> this compound + Sinapate (R02379, EC 2.1.1.68)
  S-Adenosyl-L-methionine + Tyramine <=> this compound + N-Methyltyramine (R02384, EC 2.1.1.27)
  S-Adenosyl-L-methionine + L-Noradrenaline <=> this compound + L-Adrenaline (R02533, EC 2.1.1.28)
  S-Adenosyl-L-methionine + L-Noradrenaline <=> this compound + L-Normetanephrine (R02534, EC 2.1.1.6)
  S-Adenosyl-L-methionine + Dimethyl sulfide <=> this compound + Trimethylsulfonium (R02572, EC 2.1.1.96)
  S-Adenosyl-L-methionine + Protein glutamate <=> this compound + Protein glutamate methyl ester (R02623, EC 2.1.1.80)
  S-Adenosyl-L-methionine + Protein histidine <=> this compound + Protein N(tau)-methyl-L-histidine (R02627, EC 2.1.1.85)
  S-Adenosyl-L-methionine + 3-Hydroxyanthranilate <=> this compound + 3-Hydroxy-4-methylanthranilate (R02667, EC 2.1.1.97)
  3-Hydroxyanthranilate + S-Adenosyl-L-methionine <=> 3-Methoxyanthranilate + this compound (R02671, EC 2.1.1.-)
  S-Adenosyl-L-methionine + Amine <=> this compound + Methylated amine (R02808, EC 2.1.1.49)
  S-Adenosyl-L-methionine + Macrocin <=> this compound + Tylosin (R02858, EC 2.1.1.101)
  S-Adenosyl-L-methionine + Demethylmacrocin <=> this compound + Macrocin (R02859, EC 2.1.1.102)
  S-Adenosyl-L-methionine + Pyridine <=> this compound + N-Methylpyridinium (R02862, EC 2.1.1.87)
  S-Adenosyl-L-methionine + Bergaptol <=> this compound + Bergapten (R02882, EC 2.1.1.69)
  S-Adenosyl-L-methionine + Serotonin <=> this compound + N-Methylserotonin (R02910, EC 2.1.1.49)
  S-Adenosyl-L-methionine + tRNA guanine <=> this compound + tRNA containing 2'-O-methylguanosine (R02917, EC 2.1.1.34)
  S-Adenosyl-L-methionine + L-Adrenaline <=> this compound + L-Metanephrine (R02920, EC 2.1.1.6)
  S-Adenosyl-L-methionine + Genistein <=> this compound + Biochanin A (R02931, EC 2.1.1.46, 2.1.1.212)
  S-Adenosyl-L-methionine + DNA adenine <=> this compound + DNA 6-methylaminopurine (R02961, EC 2.1.1.72)
  S-Adenosyl-L-methionine + Xanthotoxol <=> this compound + Xanthotoxin (R02982, EC 2.1.1.70)
  S-Adenosyl-L-methionine + DNA cytosine <=> this compound + DNA N4-methylcytosine (R03003, EC 2.1.1.113)
  S-Adenosyl-L-methionine + Sterigmatocystin <=> this compound + O-Methylsterigmatocystin (R03111, EC 2.1.1.110)
  S-Adenosyl-L-methionine + 6-Demethylsterigmatocystin <=> this compound + Sterigmatocystin (R03112, EC 2.1.1.109)
  S-Adenosyl-L-methionine + N-Acetylserotonin <=> this compound + Melatonin (R03130, EC 2.1.1.4)
  2 S-Adenosyl-L-methionine + Uroporphyrinogen III <=> 2 this compound + Precorrin 2 (R03194, EC 2.1.1.107)
  S-Adenosyl-L-methionine + 11-O-Demethyl-17-O-deacetylvindoline <=> this compound + Deacetylvindoline (R03229, EC 2.1.1.94)
  S-Adenosyl-L-methionine + 3,4-Dihydroxyphenylacetate <=> this compound + Homovanillate (R03304, EC 2.1.1.6)
  S-Adenosyl-L-methionine + Caffeate <=> this compound + Ferulate (R03366, EC 2.1.1.68)
  S-Adenosyl-L-methionine + Phospholipid olefinic fatty acid <=> this compound + Phospholipid methylene fatty acid (R03410, EC 2.1.1.16)
  S-Adenosyl-L-methionine + Phospholipid olefinic fatty acid <=> this compound + Phospholipid cyclopropane fatty acid (R03411, EC 2.1.1.79)
  S-Adenosyl-L-methionine + Phosphatidyl-N-methylethanolamine <=> this compound + Phosphatidyl-N-dimethylethanolamine (R03424, EC 2.1.1.16, 2.1.1.71)
  S-Adenosyl-L-methionine + 3,7-Di-O-methylquercetin <=> this compound + 3,7,4'-Tri-O-methylquercetin (R03456, EC 2.1.1.83)
  S-Adenosyl-L-methionine + Loganate <=> this compound + Loganin (R03554, EC 2.1.1.50)
  S-Adenosyl-L-methionine + Apigenin <=> this compound + Acacetin (R03571, EC 2.1.1.75)
  S-Adenosyl-L-methionine + Luteolin <=> this compound + Chrysoeriol (R03587, EC 2.1.1.42)
  S-Adenosyl-L-methionine + Licodione <=> this compound + 2'-O-Methyllicodione (R03623, EC 2.1.1.65)
  S-Adenosyl-L-methionine + O-Demethylpuromycin <=> this compound + Puromycin (R03633, EC 2.1.1.38)
  S-Adenosyl-L-methionine + Thiopurine <=> this compound + 6-Methylmercaptopurine (R03701, EC 2.1.1.67)
  S-Adenosyl-L-methionine + Columbamine <=> this compound + Palmatine (R03721, EC 2.1.1.118)
  Desmosterol + S-Adenosyl-L-methionine <=> 24-Methylenecholesterol + this compound (R03725)
  S-Adenosyl-L-methionine + Isoorientin <=> this compound + Isoscoparine (R03731, EC 2.1.1.78)
  S-Adenosyl-L-methionine + 2-Iodophenol <=> this compound + 2-Iodophenol methyl ether (R03746, EC 2.1.1.26)
  S-Adenosyl-L-methionine + m7G(5')pppAm-mRNA <=> this compound + m7G(5')pppm6Am-mRNA (R03788, EC 2.1.1.62)
  S-Adenosyl-L-methionine + G(5')pppPur-mRNA + H+ <=> this compound + m7G(5')pppR-mRNA (R03805, EC 2.1.1.56)
  S-Adenosyl-L-methionine + 3'-Hydroxy-N-methyl-(S)-coclaurine <=> this compound + (S)-Reticuline + H+ (R03832, EC 2.1.1.116)
  S-Adenosyl-L-methionine + (S)-Scoulerine <=> this compound + Isocorypalmine (R03835, EC 2.1.1.117)
  Protein lysine + S-Adenosyl-L-methionine <=> Protein N6-methyl-L-lysine + this compound (R03875, EC 2.1.1.354, 2.1.1.355)
  S-Adenosyl-L-methionine + m7G(5')pppR-mRNA <=> this compound + m7G(5')pppRm-mRNA (R03922, EC 2.1.1.57)
  S-Adenosyl-L-methionine + 6-Hydroxymellein <=> this compound + 6-Methoxymellein (R03934, EC 2.1.1.108)
  S-Adenosyl-L-methionine + Histone-L-lysine <=> this compound + Histone N6-methyl-L-lysine (R03938)
  N-Methyltyramine + S-Adenosyl-L-methionine <=> Hordenine + this compound (R03943, EC 2.1.1.-)
  S-Adenosyl-L-methionine + Precorrin 2 <=> this compound + Precorrin 3A + H+ (R03948, EC 2.1.1.130)
  2 S-Adenosyl-L-methionine + Uroporphyrin III <=> 2 this compound + Sirohydrochlorin (R03950, EC 2.1.1.107)
  Xanthurenic acid + S-Adenosyl-L-methionine <=> 8-Methoxykynurenate + this compound (R03955, EC 2.1.1.-)
  S-Adenosyl-L-methionine + 16-Methoxy-2,3-dihydro-3-hydroxytabersonine <=> this compound + Desacetoxyvindoline (R04013, EC 2.1.1.99)
  S-Adenosyl-L-methionine + Phenylethanolamine <=> this compound + N-Methylphenylethanolamine (R04033, EC 2.1.1.28)
  S-Adenosyl-L-methionine + Calmodulin L-lysine <=> this compound + Calmodulin N6-methyl-L-lysine (R04062, EC 2.1.1.60)
  S-Adenosyl-L-methionine + Isocorypalmine <=> this compound + Tetrahydropalmatine (R04077, EC 2.1.1.89)
  S-Adenosyl-L-methionine + Cytochrome c L-lysine <=> this compound + Cytochrome c N6-methyl-L-lysine (R04145, EC 2.1.1.59)
  S-Adenosyl-L-methionine + (E)-2-Methylpropanal oxime <=> this compound + 2-Methylpropanal O-methyloxime (R04169, EC 2.1.1.91)
  S-Adenosyl-L-methionine + Protein L-isoaspartate <=> this compound + Protein L-isoaspartate methyl ester (R04190, EC 2.1.1.77)
  S-Adenosyl-L-methionine + Magnesium protoporphyrin <=> this compound + Magnesium protoporphyrin monomethyl ester (R04237, EC 2.1.1.11)
  S-Adenosyl-L-methionine + Dopamine <=> this compound + 3-Methoxytyramine (R04301, EC 2.1.1.6)
  S-Adenosyl-L-methionine + Glucuronoxylan D-glucuronate <=> this compound + Glucuronoxylan 4-O-methyl-D-glucuronate (R04332, EC 2.1.1.112)
  S-Adenosyl-L-methionine + 1,4-alpha-D-Glucooligosaccharide <=> this compound + Oligosaccharide containing 6-methyl-D-glucose units (R04396, EC 2.1.1.18)
  S-Adenosyl-L-methionine + Gossypetin <=> this compound + Corniculatusin (R04398, EC 2.1.1.88)
  S-Adenosyl-L-methionine + N-Benzoyl-4-hydroxyanthranilate <=> this compound + N-Benzoyl-4-methoxyanthranilate (R04421, EC 2.1.1.105)
  S-Adenosyl-L-methionine + Zymosterol <=> this compound + Fecosterol (R04427, EC 2.1.1.41)
  S-Adenosyl-L-methionine + N,N-Dimethylhistidine <=> this compound + Hercynine (R04436, EC 2.1.1.44)
  S-Adenosyl-L-methionine + Peptide 2-(3-carboxy-3-aminopropyl)-L-histidine <=> this compound + Peptide 2-[3-carboxy-3-(methylammonio)propyl]-L-histidine (R04481, EC 2.1.1.98)
  S-Adenosyl-L-methionine + Protein C-terminal S-farnesyl-L-cysteine <=> this compound + Protein C-terminal S-farnesyl-L-cysteine methyl ester (R04496, EC 2.1.1.100)
  S-Adenosyl-L-methionine + Tomentin <=> this compound + Chrysosplenol D + H+ (R04505, EC 2.1.1.84)
  Stylopine + S-Adenosyl-L-methionine <=> (S)-cis-N-Methylstylopine + this compound (R04691, EC 2.1.1.122)
  S-Adenosyl-L-methionine + (S)-Coclaurine <=> this compound + (S)-N-Methylcoclaurine + H+ (R04692, EC 2.1.1.115, 2.1.1.140)
  S-Adenosyl-L-methionine + 12-Hydroxydihydrochelirubine <=> this compound + Dihydromacarpine + H+ (R04705, EC 2.1.1.120)
  S-Adenosyl-L-methionine + 10-Hydroxydihydrosanguinarine <=> this compound + Dihydrochelirubine + H+ (R04707, EC 2.1.1.119)
  S-Adenosyl-L-methionine + 3-Hexaprenyl-4,5-dihydroxybenzoate <=> this compound + 3-Hexaprenyl-4-hydroxy-5-methoxybenzoate + H+ (R04711, EC 2.1.1.114)
  S-Adenosyl-L-methionine + (R,S)-Tetrahydrobenzylisoquinoline <=> this compound + N-Methyl-(R,S)-tetrahydrobenzylisoquinoline + H+ (R04713, EC 2.1.1.115)
  S-Adenosyl-L-methionine + 6-O-Methylnorlaudanosoline <=> this compound + Nororientaline + H+ (R04714, EC 2.1.1.121)
  S-Adenosyl-L-methionine + Tetrahydropapaveroline <=> this compound + 6-O-Methylnorlaudanosoline + H+ (R04715, EC 2.1.1.128)
  S-Adenosyl-L-methionine + (S)-Tetrahydroprotoberberine <=> this compound + (S)-cis-N-Methyl-7,8,13,14-tetrahydroprotoberberine (R04716, EC 2.1.1.122)
  S-Adenosyl-L-methionine + [Cytochrome c] methionine <=> this compound + [Cytochrome c] S-methylmethionine (R04717, EC 2.1.1.123)
  S-Adenosyl-L-methionine + Histone L-arginine <=> this compound + Histone N(omega)-methyl-L-arginine (R04718)
  S-Adenosyl-L-methionine + [Myeline basic protein] L-arginine <=> this compound + [Myeline basic protein] N(omega)-methyl-L-arginine (R04719)
  2-Hydroxyestrone + S-Adenosyl-L-methionine <=> 2-Methoxyestrone + this compound (R04762, EC 2.1.1.6)
  Desmosterol + S-Adenosyl-L-methionine <=> Ergosta-5,7,22,24(28)-tetraen-3beta-ol + this compound (R04763)
  2-Hydroxyestradiol + S-Adenosyl-L-methionine <=> 2-Methoxy-17beta-estradiol + this compound (R04764, EC 2.1.1.6)
  S-Adenosyl-L-methionine + L-Selenomethionine <=> this compound + Se-Methylselenomethionine (R04772, EC 2.1.1.12)
  S-Adenosyl-L-methionine + DNA cytosine <=> this compound + 5-Methylcytosine in DNA (R04858, EC 2.1.1.37)
  S-Adenosyl-L-methionine + Protein N6-methyl-L-lysine <=> this compound + Protein N6,N6-dimethyl-L-lysine (R04866, EC 2.1.1.354, 2.1.1.355)
  S-Adenosyl-L-methionine + Protein N6,N6-dimethyl-L-lysine <=> this compound + Protein N6,N6,N6-trimethyl-L-lysine (R04867, EC 2.1.1.354, 2.1.1.355)
  S-Adenosyl-L-methionine + 3,4-Dihydroxyphenylethyleneglycol <=> this compound + 3-Methoxy-4-hydroxyphenylethyleneglycol (R04881, EC 2.1.1.6)
  S-Adenosyl-L-methionine + 3,4-Dihydroxymandelate <=> this compound + 3-Methoxy-4-hydroxymandelate (R04887, EC 2.1.1.6)
  S-Adenosyl-L-methionine + 5-Hydroxyindoleacetate <=> this compound + 5-Methoxyindoleacetate (R04905, EC 2.1.1.4)
  L-Selenocysteine + S-Adenosyl-L-methionine <=> Se-Methyl-L-selenocysteine + this compound (R04931, EC 2.1.1.9)
  2-Hexaprenyl-6-hydroxyphenol + S-Adenosyl-L-methionine <=> 2-Hexaprenyl-6-methoxyphenol + this compound (R04981, EC 2.1.1.-)
  2-Octaprenyl-6-hydroxyphenol + S-Adenosyl-L-methionine <=> 2-Octaprenyl-6-methoxyphenol + this compound (R04988, EC 2.1.1.222)
  Demethylphylloquinol + S-Adenosyl-L-methionine <=> Phylloquinol + this compound (R04994, EC 2.1.1.329)
  S-Adenosyl-L-methionine + Kaempferol <=> this compound + 3-Methoxyapigenin (R05035, EC 2.1.1.76)
  2,5-Diamino-6-(5'-triphosphoryl-3',4'-trihydroxy-2'-oxopentyl)-amino-4-oxopyrimidine + 2 S-Adenosyl-L-methionine <=> 6-(3'-Triphosphoryl-1'-methylglyceryl)-7-methyl-7,8-dihydrobiopterin + 2 this compound + H2O (R05122)
  S-Adenosyl-L-methionine + (S)-Norcoclaurine <=> this compound + (S)-Coclaurine (R05123, EC 2.1.1.128)
  2 S-Adenosyl-L-methionine + Precorrin 6Y <=> 2 this compound + Precorrin 8X + CO2 (R05149, EC 2.1.1.132)
  S-Adenosyl-L-methionine + (R,S)-Norcoclaurine <=> this compound + (R,S)-Coclaurine (R05162, EC 2.1.1.128)
  3 S-Adenosyl-L-methionine + [Ribulose-1,5-bisphosphate carboxylase]-L-lysine + H+ <=> 3 this compound + [Ribulose-1,5-bisphosphate carboxylase]-N6,N6,N6-trimethyl-L-lysine (R05179, EC 2.1.1.127)
  S-Adenosyl-L-methionine + Precorrin 3B <=> this compound + Precorrin 4 (R05180, EC 2.1.1.131)
  S-Adenosyl-L-methionine + Precorrin 4 <=> this compound + Precorrin 5 (R05181, EC 2.1.1.133)
  2 S-Adenosyl-L-methionine + 2 [Methionine synthase]-cob(II)alamin + NADPH + H+ <=> 2 [Methionine synthase]-methylcob(III)alamin + 2 this compound + NADP+ (R05182, EC 1.16.1.8)
  S-Adenosyl-L-methionine + (S)-Norreticuline <=> this compound + (S)-Reticuline (R05211, EC 2.1.1.115)
  S-Adenosyl-L-methionine + (S)-6-O-Methylnorlaudanosoline <=> this compound + (S)-Norreticuline (R05212, EC 2.1.1.116)
  S-Adenosyl-L-methionine + (S)-6-O-Methylnorlaudanosoline <=> this compound + (S)-Nororientaline (R05213, EC 2.1.1.121)
  S-Adenosyl-L-methionine + (S)-Norlaudanosoline <=> this compound + (S)-6-O-Methylnorlaudanosoline (R05214, EC 2.1.1.128)
  S-Adenosyl-L-methionine + (R)-Norreticuline <=> this compound + (R)-Reticuline (R05216, EC 2.1.1.115)
  Precorrin 6X + Acetate + this compound <=> Precorrin 5 + S-Adenosyl-L-methionine + H2O (R05219, EC 2.1.1.152)
  Cephamycin C + this compound <=> 7a-Hydroxy-O-carbamoyl-deacetylcephalosporin C + S-Adenosyl-L-methionine (R05303)
  S-Adenosyl-L-methionine + 3-O-Methylquercetin <=> this compound + 3,7-Di-O-methylquercetin (R05323, EC 2.1.1.82)
  S-Adenosyl-L-methionine + Erythromycin C <=> this compound + Erythromycin (R05520, EC 2.1.1.254)
  S-Adenosyl-L-methionine + Erythromycin D <=> this compound + Erythromycin B (R05532, EC 2.1.1.254)
  N-Acetyl-N6,N6,O-tridemethylpuromycin-5'-phosphate + S-Adenosyl-L-methionine <=> N-Acetyl-N6,O-didemethylpuromycin-5'-phosphate + this compound (R05673, EC 2.-.-.-)
  N-Acetyl-N6,O-didemethylpuromycin-5'-phosphate + S-Adenosyl-L-methionine <=> N-Acetyl-O-demethylpuromycin-5'-phosphate + this compound (R05674, EC 2.-.-.-)
  N-Acetyl-O-demethylpuromycin + S-Adenosyl-L-methionine <=> N-Acetylpuromycin + this compound (R05676, EC 2.1.1.38)
  S-Adenosyl-L-methionine + 2,4,6-Trichlorophenol <=> this compound + 2,4.6-Trichloroanisole (R05754, EC 2.1.1.136)
  S-Adenosyl-L-methionine + 3'-Demethylstaurosporine <=> this compound + Staurosporine (R05757, EC 2.1.1.139)
  S-Adenosyl-L-methionine + (-)-Jasmonic acid <=> this compound + Methyl jasmonate (R05759, EC 2.1.1.141)
  S-Adenosyl-L-methionine + Cycloartenol <=> this compound + (24R)-24-Methylcycloart-25-en-3-beta-ol (R05760)
  S-Adenosyl-L-methionine + trans-Aconitate <=> this compound + (E)-3-(Methoxycarbonyl)pent-2-enedioate (R05763, EC 2.1.1.144)
  S-Adenosyl-L-methionine + trans-Aconitate <=> this compound + (E)-2-(Methoxycarbonylmethyl)butenedioate (R05764, EC 2.1.1.145)
  S-Adenosyl-L-methionine + 24-Methylenelophenol <=> this compound + 24-Ethylidenelophenol (R05776, EC 2.1.1.143)
  Cobalt-sirohydrochlorin + S-Adenosyl-L-methionine <=> Cobalt-factor III + this compound (R05808, EC 2.1.1.151)
  Cobalt-precorrin 3 + S-Adenosyl-L-methionine <=> Cobalt-precorrin 4 + this compound (R05809, EC 2.1.1.131)
  Cobalt-precorrin 4 + S-Adenosyl-L-methionine <=> Cobalt-precorrin 5A + this compound (R05810, EC 2.1.1.271)
  Cobalt-precorrin 5 + S-Adenosyl-L-methionine + H2O <=> Cobalt-precorrin 6 + this compound + Acetaldehyde (R05811, EC 2.1.1.-)
  Cobalt-dihydro-precorrin 6 + 2 S-Adenosyl-L-methionine <=> Cobalt-precorrin 8 + 2 this compound + CO2 (R05813)
  S-Adenosyl-L-methionine + Secologanate <=> this compound + Secologanin (R05834, EC 2.1.1.50)
  Norajmaline + S-Adenosyl-L-methionine <=> Ajmaline + this compound (R05881, EC 2.1.1.392, 2.1.1.-)
  16-Hydroxytabersonine + S-Adenosyl-L-methionine <=> 16-Methoxytabersonine + this compound + H+ (R05885, EC 2.1.1.94)
  dTDP-3-amino-3,4,6-trideoxy-D-glucose + 2 S-Adenosyl-L-methionine <=> dTDP-D-desosamine + 2 this compound (R06427, EC 2.1.1.234)
  dTDP-3-amino-3,6-dideoxy-D-glucose + 2 S-Adenosyl-L-methionine <=> dTDP-D-mycaminose + 2 this compound + 2 H+ (R06439, EC 2.1.1.235)
  L-Olivosyl-oleandolide + S-Adenosyl-L-methionine <=> L-Oleandrosyl-oleandolide + this compound (R06456, EC 2.1.1.239)
  Avermectin B2a aglycone + S-Adenosyl-L-methionine <=> Avermectin A2a aglycone + this compound (R06476, EC 2.1.1.-)
  Avermectin B1a aglycone + S-Adenosyl-L-methionine <=> Avermectin A1a aglycone + this compound (R06477, EC 2.1.1.-)
  Avermectin B2b aglycone + S-Adenosyl-L-methionine <=> Avermectin A2b aglycone + this compound (R06478, EC 2.1.1.-)
  Avermectin B1b aglycone + S-Adenosyl-L-methionine <=> Avermectin A1b aglycone + this compound (R06479, EC 2.1.1.-)
  Daidzein + S-Adenosyl-L-methionine <=> Formononetin + this compound (R06564, EC 2.1.1.46, 2.1.1.212)
  Caffeic aldehyde + S-Adenosyl-L-methionine <=> Coniferyl aldehyde + this compound (R06574, EC 2.1.1.68)
  Caffeyl alcohol + S-Adenosyl-L-methionine <=> Coniferyl alcohol + this compound (R06575, EC 2.1.1.68)
  5-Hydroxyconiferaldehyde + S-Adenosyl-L-methionine <=> Sinapoyl aldehyde + this compound (R06576, EC 2.1.1.68)
  5-Hydroxyconiferyl alcohol + S-Adenosyl-L-methionine <=> Sinapyl alcohol + this compound (R06577, EC 2.1.1.68)
  5-Hydroxyferuloyl-CoA + S-Adenosyl-L-methionine <=> Sinapoyl-CoA + this compound (R06578, EC 2.1.1.104)
  dTDP-3-amino-2,3,6-trideoxy-4-keto-D-glucose + S-Adenosyl-L-methionine <=> dTDP-3-amino-2,3,6-trideoxy-C-methyl-D-erythro-hexopyranos-4-ulose + this compound (R06627)
  Nogalonate + S-Adenosyl-L-methionine <=> Methyl nogalonate + this compound (R06675, EC 2.1.1.-)
  Aklanonate + S-Adenosyl-L-methionine <=> Methyl aklanonate + this compound (R06680, EC 2.1.1.288)
  13-Deoxycarminomycin + S-Adenosyl-L-methionine <=> 13-Deoxydaunorubicin + this compound (R06687, EC 2.1.1.292)
  Carminomycin + S-Adenosyl-L-methionine <=> Daunorubicin + this compound (R06693, EC 2.1.1.292)
  Tetracenomycin E + S-Adenosyl-L-methionine <=> Tetracenomycin A2 + this compound (R06703, EC 2.1.1.-)
  S-Adenosyl-L-methionine + Tetracenomycin B3 <=> this compound + Tetracenomycin B2 (R06713, EC 2.1.1.-)
  4-Demethylpremithramycinone + S-Adenosyl-L-methionine <=> Premithramycinone + this compound (R06715, EC 2.1.1.-)
  Premithramycin A3' + S-Adenosyl-L-methionine <=> Premithramycin A3 + this compound (R06719, EC 2.1.1.-)
  Coumermic acid + 2 dTDP-5-dimethyl-L-lyxose + 2 S-Adenosyl-L-methionine <=> Coumermycin D + 2 dTDP + 2 this compound (R06767)
  Demethyldecarbamoylnovobiocin + S-Adenosyl-L-methionine <=> Decarbamoylnovobiocin + this compound (R06771, EC 2.1.1.285)
  Novclobiocin 105 + S-Adenosyl-L-methionine <=> Novclobiocin 104 + this compound (R06774)
  5-[[(4,7-Dihydroxy-2-oxo-2H-1-benzopyran-3-yl)amino]carbonyl]-4-methyl-1H-pyrrole-3-carboxylate + 3-Amino-4,7-dihydroxycoumarin + ATP + 2 S-Adenosyl-L-methionine <=> Coumermic acid + AMP + Diphosphate + 2 this compound (R06778)
  Genistein + S-Adenosyl-L-methionine <=> Prunetin + this compound (R06794, EC 2.1.1.150)
  Kaempferol + S-Adenosyl-L-methionine <=> Kaempferide + this compound (R06807, EC 2.1.1.155)
  Myricetin + S-Adenosyl-L-methionine <=> Laricitrin + this compound (R06815, EC 2.1.1.267)
  Laricitrin + S-Adenosyl-L-methionine <=> Syringetin + this compound (R06816, EC 2.1.1.267)
  Vitexin 2''-O-beta-L-rhamnoside + S-Adenosyl-L-methionine <=> Isoswertisin 2''-rhamnoside + this compound (R06824, EC 2.1.1.153)
  S-Adenosyl-L-methionine + N-Methylethanolamine phosphate <=> this compound + Phosphodimethylethanolamine (R06868, EC 2.1.1.103)
  S-Adenosyl-L-methionine + Phosphodimethylethanolamine <=> this compound + Choline phosphate (R06869, EC 2.1.1.103)
  S-Adenosyl-L-methionine + 27-O-Demethylrifamycin SV <=> this compound + Rifamycin (R06998, EC 2.1.1.315)
  S-Adenosyl-L-methionine + Adenine in rRNA <=> this compound + rRNA containing N6-methyladenine (R07232, EC 2.1.1.181)
  S-Adenosyl-L-methionine + rRNA <=> this compound + rRNA containing N1-methylguanine (R07233, EC 2.1.1.187, 2.1.1.188)
  S-Adenosyl-L-methionine + rRNA <=> this compound + rRNA containing N2-methylguanine (R07234, EC 2.1.1.171, 2.1.1.172)
  S-Adenosyl-L-methionine + gamma-Tocopherol <=> this compound + alpha-Tocopherol (R07236, EC 2.1.1.95)
  S-Adenosyl-L-methionine + Uroporphyrinogen III <=> this compound + Precorrin 1 (R07237, EC 2.1.1.107)
  S-Adenosyl-L-methionine + Precorrin 1 <=> this compound + Precorrin 2 (R07238, EC 2.1.1.107)
  S-Adenosyl-L-methionine + [Cytochrome c]-arginine <=> this compound + [Cytochrome c]-N(omega)-methylarginine (R07239)
  S-Adenosyl-L-methionine + Isoeugenol <=> this compound + Methylisoeugenol (R07240, EC 2.1.1.146, 2.1.1.279)
  S-Adenosyl-L-methionine + Palmatine + 2 NADPH <=> this compound + Corydaline + 2 NADP+ (R07241, EC 2.1.1.147)
  S-Adenosyl-L-methionine + Isoliquiritigenin <=> this compound + 2'-O-Methylisoliquiritigenin (R07242, EC 2.1.1.154)
  S-Adenosyl-L-methionine + Sarcosine <=> this compound + N,N-Dimethylglycine (R07243, EC 2.1.1.156, 2.1.1.157)
  S-Adenosyl-L-methionine + N,N-Dimethylglycine <=> this compound + Betaine (R07244, EC 2.1.1.157, 2.1.1.161)
  9 Malonyl-CoA + 11 NADPH + 10 H+ + S-Adenosyl-L-methionine + Acyl-carrier protein <=> Dihydromonacolin L-[acyl-carrier protein] + 9 CoA + 9 CO2 + 11 NADP+ + this compound + 6 H2O (R07251, EC 2.3.1.161)
  S-Adenosyl-L-methionine + Catechol <=> this compound + Guaiacol (R07330, EC 2.1.1.6)
  S-Adenosyl-L-methionine + 4'-Hydroxyisoflavone <=> this compound + 4'-Methoxyisoflavone (R07331, EC 2.1.1.46)
  S-Adenosyl-L-methionine + 7-Hydroxyisoflavone <=> this compound + 7-Methoxyisoflavone (R07375, EC 2.1.1.150)
  Cycloartenol + S-Adenosyl-L-methionine <=> 24-Methylidenecycloartanol + this compound (R07481, EC 2.1.1.41)
  2-Methyl-6-phytylquinol + S-Adenosyl-L-methionine <=> 2,3-Dimethyl-5-phytylquinol + this compound (R07501, EC 2.1.1.295)
  delta-Tocopherol + S-Adenosyl-L-methionine <=> beta-Tocopherol + this compound (R07504, EC 2.1.1.95)
  3,4-Dehydrorhodopin + S-Adenosyl-L-methionine <=> Anhydrorhodovibrin + this compound (R07521, EC 2.1.1.210)
  Hydroxyspirilloxanthin + S-Adenosyl-L-methionine <=> Spirilloxanthin + this compound (R07524, EC 2.1.1.210)
  1-Hydroxy-1,2-dihydrolycopene + S-Adenosyl-L-methionine <=> 3,4-Dihydroanhydrorhodovibrin + this compound (R07527, EC 2.1.1.210)
  3',4'-Dihydrorhodovibrin + S-Adenosyl-L-methionine <=> 3,4,3',4'-Tetrahydrospirilloxanthin + this compound (R07529, EC 2.1.1.210)
  Chloroxanthin + S-Adenosyl-L-methionine <=> 3,4-Dihydrospheroidene + this compound (R07533, EC 2.1.1.210)
  Demethylspheroidene + S-Adenosyl-L-methionine <=> Spheroidene + this compound (R07535, EC 2.1.1.210)
  S-Adenosyl-L-methionine + 2,7,4'-Trihydroxyisoflavanone <=> this compound + 2,7-Dihydroxy-4'-methoxyisoflavanone (R07722, EC 2.1.1.212)
  Daidzein + S-Adenosyl-L-methionine <=> Isoformononetin + this compound (R07724, EC 2.1.1.150)
  (+)-6a-Hydroxymaackiain + S-Adenosyl-L-methionine <=> Pisatin + this compound (R07750, EC 2.1.1.270)
  Cobalt-precorrin 5B + S-Adenosyl-L-methionine <=> Cobalt-precorrin 6 + this compound (R07773, EC 2.1.1.195)
  Cobalt-dihydro-precorrin 6 + S-Adenosyl-L-methionine <=> Cobalt-precorrin 7 + this compound + CO2 (R07774, EC 2.1.1.196)
  Cobalt-precorrin 7 + S-Adenosyl-L-methionine <=> Cobalt-precorrin 8 + this compound (R07775, EC 2.1.1.289)
  S-Adenosyl-L-methionine + Xanthosine <=> this compound + 7-Methylxanthosine (R07917, EC 2.1.1.158)
  S-Adenosyl-L-methionine + 7-Methylxanthine <=> this compound + Theobromine (R07919, EC 2.1.1.159, 2.1.1.160)
  S-Adenosyl-L-methionine + Theobromine <=> this compound + Caffeine (R07920, EC 2.1.1.160)
  S-Adenosyl-L-methionine + 1,7-Dimethylxanthine <=> this compound + Caffeine (R07921, EC 2.1.1.160)
  S-Adenosyl-L-methionine + 7-Methylxanthine <=> this compound + 1,7-Dimethylxanthine (R07922)
  Desmethylxanthohumol + S-Adenosyl-L-methionine <=> Xanthohumol + this compound (R08004, EC 2.1.1.338)
  Farnesoic acid + S-Adenosyl-L-methionine <=> Methyl farnesoate + this compound (R08147, EC 2.1.1.325)
  Juvenile hormone III acid + S-Adenosyl-L-methionine <=> Juvenile hormone III + this compound (R08151, EC 2.1.1.325)
  6-Mercaptopurine + S-Adenosyl-L-methionine <=> 6-Methylmercaptopurine + this compound (R08236, EC 2.1.1.67)
  6-Thioinosine-5'-monophosphate + S-Adenosyl-L-methionine <=> 6-Methylthiopurine 5'-monophosphate ribonucleotide + this compound (R08239, EC 2.1.1.67)
  6-Thioguanosine monophosphate + S-Adenosyl-L-methionine <=> 6-Methylthioguanosine monophosphate + this compound (R08246, EC 2.1.1.67)
  Xanthine + 2 S-Adenosyl-L-methionine <=> Theophylline + 2 this compound (R08410)
  Norbelladine + S-Adenosyl-L-methionine <=> 4'-O-Methylnorbelladine + this compound (R08437, EC 2.1.1.336)
  Norgalanthamine + S-Adenosyl-L-methionine <=> Galanthamine + this compound (R08441, EC 2.1.1.-)
  Anhalonidine + S-Adenosyl-L-methionine <=> Anhalonine + this compound (R08446, EC 2.1.1.-)
  Isoandrocymbine + S-Adenosyl-L-methionine <=> O-Methylandrocymbine + this compound (R08449, EC 2.1.1.-)
  Floramultine + S-Adenosyl-L-methionine <=> Kreysigine + this compound (R08455, EC 2.1.1.-)
  D-Cathine + S-Adenosyl-L-methionine <=> (+)-(1S,2S)-Pseudoephedrine + this compound (R08465, EC 2.1.1.-)
  (-)-Norephedrine + S-Adenosyl-L-methionine <=> Ephedrine + this compound (R08467, EC 2.1.1.-)
  S-Adenosyl-L-methionine + Peptide 2-[3-carboxy-3-(methylammonio)propyl]-L-histidine <=> this compound + Peptide 2-[3-carboxy-3-(dimethylammonio)propyl]-L-histidine (R08468, EC 2.1.1.98)

Name of this compound: S-Adenosyl-L-homocysteine
KEGG compound C00021
Also called: S-Adenosylhomocysteine
